MVB12A: pathway-derived functional interactions
Reactome functional interaction network. Organism: Homo sapiens.

MVB12A acts on [activation, catalysis, same complex, shared input] RPS27A, UBA52, UBB, UBC.
MVB12A acts on [activation] ARL13B, CETN1, CFTR, HBB, HDAC6, HSPA8, IFT88, PARK7, PCNT, PLIN2, PLIN3, PPIA, RNASE1.
MVB12A is functionally linked, without direction, to [same complex, same reaction, shared input] CHMP2A, CHMP2B, CHMP3, CHMP4A, CHMP4B, CHMP4C, CHMP6, CHMP7, VPS4A.
MVB12A is functionally linked, without direction, to [same complex, same reaction] CHMP1A.
MVB12A is functionally linked, without direction, to [same complex, shared input] CHMP5, NEDD4L, PDCD6IP, SNF8, VPS25, VPS36, VPS4B, VTA1.
MVB12A is functionally linked, without direction, to [same complex] TSG101, VPS28, VPS37A, VPS37B, VPS37C, VPS37D.
MVB12A is functionally linked, without direction, to [shared input] HGS, STAM, STAM2.